Pathway figure: Interactions between TAMs and myeloid cells in the TME
Paper: Focusing on the interplay between tumor-associated macrophages and tumor microenvironment: from mechanism to intervention. Hancheng Wu, et al. Theranostics. 2025;15(15). PMC12315823, F7
Automatic matches of the figure's words to Homo sapiens gene names (unchecked): TAM, CD40, CHI3L1, CCR2, CCR5, CCL2, CCL4, CCR4, CCL7, MMP9

Caption: Interactions between TAMs and myeloid cells in the TME. (A) Crosstalk of TAMs and MDSCs: TAMs induce the recruitment of MDSCs via expressing CD11b/CD18 integrin heterodimer. However, TAM inhibition by CCR2 deficiency or anti-CSF1R agent also increases G-MDSCs. Reciprocally, MDSCs can induce M2 TAM polarization and infiltration by suppressing CD40/IL-27 signals. Additionally, hypoxia via HIF-1α induces the differentiation of MDSCs into TAMs, with a sustained expression of S100A9. (B) Crosstalk of TAMs and TANs: TAMs inhibit the recruitment of MMP-9+ neutrophils, except for M4 macrophages, which promote the recruitment of neutrophils and induce the secretion of NETs. On the other hand, TAMs drive the recruitment of pro-metastatic neutrophils to metastatic lesions via producing IL-1β. Reciprocally, TANs promote the recruitment of TAMs through CCL2-CCR2, CCL4-CCR5 and CCL7-CCR4 pathways. Neutrophil-derived CHI3L1 indirectly enhance TAM recruitment by stimulating tumor cells to release inflammatory chemokines. At last, TAN-derived azocyanin, lactoferrin and exosomal miR-30d-5p drive M1 polarization of TAMs, whereas IL-13 initiates M2 TAM polarization
